Fgf4 (MGI:MGI:95518)
Organism: Mus musculus
Type: Gene Ontology causal activity model

Annotated activities:
- Fgf4 acts causally upstream of or within positive regulation of transcription by RNA polymerase II (input Sdc1) [genetic interaction: PMID 8898217]
- Fgf4 acts causally upstream of or within apoptotic process involved in morphogenesis (occurs in upper jaw tooth; occurs in epithelial cell) [genetic interaction: PMID 15649466]
- Fgf4 acts causally upstream of or within cellular response to leukemia inhibitory factor [expression pattern: PMID 20439489]
- Fgf4 acts causally upstream of or within positive regulation of cell population proliferation [genetic interaction, sequence orthology: GO_REF:0000008, PMID 16245339]
- Fgf4 acts causally upstream of or within cranial suture morphogenesis [direct assay: PMID 9477322]
- Fgf4 acts causally upstream of or within embryonic limb morphogenesis [genetic interaction: PMID 15328019]
- Fgf4 acts causally upstream of or within regulation of gene expression [direct assay: PMID 19289495]
- Fgf4 acts causally upstream of or within positive regulation of protein phosphorylation [direct assay: PMID 19289495]
- Fgf4 acts causally upstream of or within positive regulation of transcription by RNA polymerase II (input Msx1) [direct assay: PMID 9477322]
- Fgf4 acts causally upstream of or within positive regulation of gene expression (input Pax9) [direct assay: PMID 9244299]
- Fgf4 acts causally upstream of or within cartilage condensation [genetic interaction: PMID 8565825]
- Fgf4 acts causally upstream of or within fibroblast growth factor receptor signaling pathway [sequence orthology: GO_REF:0000008]
- Fgf4 acts causally upstream of or within apoptotic process involved in morphogenesis (occurs in epithelial cell; occurs in lower jaw tooth) [genetic interaction: PMID 15649466]
- Fgf4 acts causally upstream of or within stem cell population maintenance (acts on population of single fate stem cell) [genetic interaction: PMID 15328412]
- Fgf4 acts causally upstream of or within embryonic hindlimb morphogenesis (results in morphogenesis of hindlimb bud) [genetic interaction: PMID 16245339]
- Fgf4 acts causally upstream of or within odontogenesis of dentin-containing tooth [direct assay: PMID 12502739]
- Fgf4 acts causally upstream of or within negative regulation of apoptotic process [genetic interaction: PMID 16245339]
- Fgf4 acts causally upstream of or within stem cell population maintenance (acts on population of trophoblast cell) [genetic interaction: PMID 15328412]
- Fgf4 has protein binding; input Fgfr2 [physical interaction: PMID 8393815]